Inhibition of APE1/Ref-1 Redox Signaling Alleviates Intestinal Dysfunction and Damage to Myenteric Neurons in a Mouse Model of Spontaneous Chronic Colitis
Inhibition of APE1/Ref-1 Redox Signaling Alleviates Intestinal Dysfunction and Damage to Myenteric Neurons in a Mouse Model of Spontaneous Chronic Colitis. Lauren Sahakian, et al. Inflamm Bowel Dis. 2021 Mar;27(3):388-406. PMC8287929, F9

Effects of APX3330 treatment on enteric neurons and GI functions. In the inflamed colon, high levels of colonic leukocyte infiltration and fecal Lcn-2 were alleviated by APX3330 treatment. Chronic intestinal inflammation associates with the damage to the enteric nervous system embedded within the intestinal wall and controls gastrointestinal (GI) functions. In enteric neurons, APX3330 treatment APX3330 reduces oxidative stress via inhibition of APE1/Ref-1’s redox signaling, mitochondrial superoxide production, and oxidative DNA damage. However, suppressing APE1/Ref-1 redox activity enhances APE1/Ref-1’s endonuclease repair activity. DNA damage induces translocation of HMGB1 from the nucleus to the cytoplasm. Acetylated cytosolic HMGB1 released from cells into extracellular space interacts with immune cells and stimulates production of cytokines and chemokines leading to neuroinflammation, hyperexcitability, and neuronal death (dashed line: not studied in our model). After APX3330 treatment, HMGB1 was retained in the nuclei of myenteric neurons. Targeting this pathway with APX3330 ameliorated enteric neuropathy, ameliorated colonic dysmotility, and altered GI transit leading to improved clinical signs associated with chronic colitis (created with BioRender.com).

Automatic matches of the figure's words to Homo sapiens gene names (unchecked): HMGB1
